Candidate Homo sapiens genes, from OCR of the figure and alias matching: BAX, BID, BAD

Caption: Extrinsic and intrinsic pathways of hepatocyte apoptosis. The extrinsic pathway is activated by death receptors. Fas or TRAIL (depicted here) bind to their cognate receptors, leading to the formation of the death-inducing signaling complex (DISC), with caspase 8 activation, Bid cleavage, and subsequent mitochondrial permeabilization. Bim activation can also occur downstream of death receptor signaling, leading to Bax activation and mitochondrial permeabilization. The TNF-α signaling pathway also leads to Bid cleavage with lysosomal permeabilization, leading to release of lysosomal contents and mitochondrial permeabilization. The intrinsic pathway of cell death can be initiated by myriad intracellular stressors that can activate the ER stress pathway, lysosomal permeabilization, or JNK activation. These cascades lead to inhibition of the antiapoptotic proteins (Bcl-xL, Bcl-2) and activation of the proapoptotic proteins (Bax, Bim, Bad, Bid). Mitochondrial permeabilization occurs eventually and is required for hepatocyte apoptosis.
Paper: Cellular and Molecular Mechanisms of Liver Injury. Harmeet Malhi, et al. Gastroenterology. ;134(6):1641-1654. PMC2553363, F1
Pathway figure: Extrinsic and intrinsic pathways of hepatocyte apoptosis
